6-methyl-3-oxo-octanoyl-ACP (cpd11500) in ModelSEED biochemistry

formula C20H35N2O9PRS, charge -1, mass 511.0

Formed in:
- Malonyl-acyl-carrierprotein- + 4-methyl-hexanoyl-ACP <=> CO2 + ACP + 6-methyl-3-oxo-octanoyl-ACP (rxn05363, EC 2.3.1.0)
Consumed in:
- NADPH + H+ + 6-methyl-3-oxo-octanoyl-ACP <=> NADP + 6-methyl-3-hydroxy-octanoyl-ACP (rxn05364, EC 1.1.1.0)